Relations of Homo sapiens NDRG2 in PhosphoSitePlus, through Pathway Commons

NDRG2 has its phosphorylation controlled by AKT1 [PMID 15461589, 18077418, 18510355, 18669648, 19413330, 19651622 and 31 more]; RPS6KA1 [PMID 15461589, 18077418, 18510355, 18669648, 19413330, 19651622 and 31 more]; RPS6KB1 [PMID 15461589, 18077418, 18510355, 18669648, 19413330, 19651622 and 31 more]; SGK1 [PMID 15461589, 18077418, 18510355, 18669648, 19413330, 19562805 and 32 more].